nup54 (ZFIN:ZDB-GENE-040426-2263)
GO-CAM causal activity model. Organism: Danio rerio.

Annotated activities:
- nup54 acts causally upstream of or within digestive tract development [mutant phenotype: PMID 25605329]
- nup54 acts causally upstream of or within exocrine pancreas development [mutant phenotype: PMID 25605329]
- nup54 acts causally upstream of or within dorsal/ventral pattern formation [mutant phenotype: PMID 25605329]
- nup54 acts causally upstream of or within heart development [mutant phenotype: PMID 25605329]
- nup54 acts causally upstream of or within liver development [mutant phenotype: PMID 25605329]